ERK cascade ( CD4 T cell receptor signaling (ERK cascade) )

Organism: Homo sapiens
Source: INOH (Pathway Commons 12) MI0019239

Evidence (PubMed): 15541651, 12461567, 15220003

Steps in order:

Step 1: Phosphorylation reaction
Inputs: MEK1/2(MKK1/2)
Outputs: MEK1/2(MKK1/2)_p {phosphorylated}
Location: extrinsic component of cytoplasmic side of plasma membrane
Enzyme or catalyst: Raf_act
Where:
  MEK1/2(MKK1/2): family of Homo sapiens MAP2K2, MAP2K1; Caenorhabditis elegans mek-2; Drosophila melanogaster Dsor1
  MEK1/2(MKK1/2)_p: family of Homo sapiens MAP2K2, MAP2K1; Caenorhabditis elegans mek-2; Drosophila melanogaster Dsor1
  Raf_act: family of Homo sapiens RAF1, BRAF, ARAF; Caenorhabditis elegans lin-45; Drosophila melanogaster Raf
Evidence (PubMed): 15541651, 12461567, 15220003
Follows, from another pathway: Raf activation signaling (through Grb2 and Sos) ( CD4 T cell receptor signaling (ERK cascade) ); Raf activation signaling (through RasGRP) ( CD4 T cell receptor signaling (ERK cascade) )
Followed by: step 2

Step 2: Phosphorylation reaction
Inputs: ERK [extrinsic component of cytoplasmic side of plasma membrane] + JNK [plasma membrane (extrinsic to internal side of plasma membrane)]
Outputs: JNK_p {phosphorylated} [plasma membrane (extrinsic to internal side of plasma membrane)] + ERK_p [extrinsic component of cytoplasmic side of plasma membrane]
Enzyme or catalyst: MEK1/2(MKK1/2)_p {phosphorylated} [extrinsic component of cytoplasmic side of plasma membrane] | MKK4(SEK1)_p {phosphorylated} [plasma membrane (extrinsic to internal side of plasma membrane)]
Where:
  ERK: family of Homo sapiens MAPK3, MAPK1; Caenorhabditis elegans mpk-1; Drosophila melanogaster rl
  JNK: any of MAPK8, MAPK9, MAPK10
  JNK_p: any of MAPK8, MAPK9, MAPK10
  ERK_p: family of Homo sapiens MAPK3, MAPK1; Caenorhabditis elegans mpk-1; Drosophila melanogaster rl
  MKK4(SEK1)_p: family of Homo sapiens MAP2K2, MAP2K1; Caenorhabditis elegans mek-2; Drosophila melanogaster Dsor1
Evidence (PubMed): 12461567, 11094261, 15541651, 15220003

Genes (10): ARAF, BRAF, MAP2K1, MAP2K2, MAPK1, MAPK10, MAPK3, MAPK8, MAPK9, RAF1
Caenorhabditis elegans genes: lin-45, mek-2, mpk-1
Drosophila melanogaster genes: Dsor1, Raf, rl